# acyl-CoA dehydrogenase
KEGG ortholog K18244
Symbol: mmgC
EC: 1.3.99.-

Functional classification
KEGG Orthology (KO) > Not Included in Pathway or Brite > Unclassified: metabolism > Enzymes with EC numbers

Genes in model organisms
Bacillus subtilis subsp. subtilis 168: mmgC

Cross-references
COG: COG1960

References
Bryan EM et al. A sigma E dependent operon subject to catabolite repression during sporulation in Bacillus subtilis. J Bacteriol 178:4778-86 (1996) PMID:8759838
